The action of PAV-206, a possible first-in-class selective inhibitor of HIV-1 assembly
Identification of an Antiretroviral Small Molecule That Appears To Be a Host-Targeting Inhibitor of HIV-1 Assembly. Jonathan C. Reed, et al. J Virol. 2021 Feb;95(3):e00883-20. PMC7925099, FIG 15

Model for the action of PAV-206, a possible first-in-class selective inhibitor of HIV-1 assembly. Upper diagram shows the intracellular pathway for HIV-1 immature capsid assembly, in the presence of an inactive compound, starting with synthesis of HIV-1 Gag and formation of the early ∼10S assembly intermediate. The ∼80S assembly intermediate is formed when HIV-1 Gag coopts a host RNP complex related to an RNA granule to form the ∼80S cytosolic intermediate. This and subsequent intermediates contain Gag associated with ABCE1, DDX6, other host factors, and HIV-1 gRNA. After targeting of the cytosolic ∼80S assembly intermediate to the host plasma membrane, Gag multimerization continues leading to the formation of the ∼500S assembly intermediate. The host proteins are released upon formation of the ∼750S completed immature capsid, and budding results in release of the completed immature capsid. The lower diagram shows one model for PAV-117/PAV-206 activity based on the findings in this study. Our colocalization studies suggest that this chemotype is associated with both the HIV-1 assembly intermediates and the host RNA-granule-related complex from which they are derived, since the compound colocalizes with two host components of this complex, ABCE1 and DDX6, in the presence and absence of Gag. The compound does not colocalize with G3BP1 or XRN1, proteins found in stress granules and P-bodies, indicating that this chemotype acts with some selectivity for the RNP complex that is coopted to form assembly intermediates. In addition, we observed a reduction of virus production and the amount of ∼500S assembly intermediate in PAV-117-treated infected cells. Thus, we hypothesize that PAV-117/PAV-206 inhibits virus production by acting during the HIV-1 immature capsid assembly pathway to inhibit progression of assembly past the ∼80S/150S assembly intermediate.

Candidate Homo sapiens genes, from OCR of the figure and alias matching: G3BP1, XRN1, DDX6
